Activation of mTORC1 signaling following phosphorylation of MTOR by TBK1 (Human)
Organism: Homo sapiens
Type: Gene Ontology causal activity model

Activities in causal order:
1. protein serine/threonine kinase activator activity, enabled by RHEB [direct assay: PMID 15854902, PMID 29236692]
   input: MTOR [PMID 15854902, PMID 29236692]
   occurs in: lysosomal membrane [PMID 24529379]
   part of: positive regulation of TORC1 signaling (part of cellular response to nutrient levels) [PMID 29236692]
   directly positively regulates (+) step 3 (MTOR protein serine/threonine kinase activity) [direct assay: PMID 15854902, PMID 29236692]
2. protein serine/threonine kinase activity, enabled by TBK1 [direct assay: PMID 29150432]
   input: MTOR [PMID 29150432]
   part of: positive regulation of TORC1 signaling [PMID 29150432]
   directly positively regulates (+) step 3 (MTOR protein serine/threonine kinase activity) [direct assay: PMID 29150432]
3. protein serine/threonine kinase activity, enabled by MTOR [direct assay: PMID 12087098, PMID 29750193]
   input: RPS6KB2 [PMID 12087098, PMID 29750193]; RPS6KB1 [PMID 29750193]
   occurs in: lysosomal membrane [PMID 30956113]
   part of: TORC1 signaling (part of cellular response to nutrient levels) [PMID 12087098]
   directly positively regulates (+) step 5 (RPS6KB2 protein serine/threonine kinase activity) [direct assay: PMID 12087098, PMID 29750193]; step 4 (RPS6KB1 protein serine/threonine kinase activity) [direct assay: PMID 12087098, PMID 29750193]
4. protein serine/threonine kinase activity, enabled by RPS6KB1 [direct assay: PMID 1922062]
   input: RPS6 [PMID 1922062]
   part of: positive regulation of translational initiation [PMID 1922062]
   directly positively regulates (+) step 6 (RPS6 structural constituent of ribosome) [direct assay: PMID 1922062]
5. protein serine/threonine kinase activity, enabled by RPS6KB2 [direct assay: PMID 29750193]
   input: RPS6 [PMID 29750193]
   part of: positive regulation of translational initiation [PMID 29750193]
   directly positively regulates (+) step 6 (RPS6 structural constituent of ribosome) [direct assay: PMID 29750193]
6. structural constituent of ribosome, enabled by RPS6 [direct assay: PMID 34314702, PMID 8706699]
   occurs in: cytosolic ribosome [PMID 8706699]
   part of: cytoplasmic translation [PMID 34314702, PMID 8706699]

Gene products: MTOR, RHEB, RPS6, RPS6KB1, RPS6KB2, TBK1